MNXR117835: manool synthase

Reaction: diphosphate + manool = (+)-copalyl diphosphate + H2O
Mass and charge balanced.
Compounds:
- diphosphate (MNXM11; chebi:33019), HO7P2, charge -3, SMILES [H]OP(=O)([O-])OP(=O)([O-])[O-]
- manool (MNXM98580; chebi:76945), C20H34O, charge 0, SMILES C=C[C@](C)(O)CC[C@H]1C(=C)CC[C@H]2C(C)(C)CCC[C@]12C
- (+)-copalyl diphosphate (MNXM738940; chebi:58635), C20H33O7P2, charge -3, SMILES C=C1CC[C@H]2C(C)(C)CCC[C@]2(C)[C@H]1CC/C(C)=C/COP(=O)([O-])OP(=O)([O-])[O-]
- H2O (WATER; mnx:WATER), H2O, charge 0, SMILES [H]O[H]
EC numbers: 4.2.3; 4.2.3.-

The same reaction in each source database:
- MetaCyc RXN-12987 (manool synthase): (+)-copalyl diphosphate + H2O => manool + diphosphate
- Rhea 40011: (+)-copalyl diphosphate + H2O = manool + diphosphate
- ModelSEED rxn23290 (manool synthase; RXN-12987.c): H2O + Copalyl diphosphate = PPi + H+ + manool
